S100P (Homo sapiens): relations recorded in Comparative Toxicogenomics Database
Pathway Commons computed the links between genes from records about chemicals. Many just mean that two genes share a chemical or a treatment in the cited papers.

S100P has its expression controlled by LINC02481 [PMID 33656867]; PGR [PMID 21130152]; PPARG [PMID 16197558]; TGFB1 [PMID 30165855].
S100P has its state changed by AQP7 [PMID 11972053, 32406909]; AQP9 [PMID 11972053, 19341753, 32406909]; AS3MT [PMID 28537708, 32406909]; CTSL [PMID 23968587, 32406909]; GSTO1 [PMID 16930657, 32406909]; PNP [PMID 12928150, 19248796, 32406909]; SLCO1B1 [PMID 16479312, 32406909].
S100P is affected by (+)-catechin [PMID 21882252]; 1,4-phenylenediamine [PMID 16314067]; 17beta-estradiol [PMID 15159206, 18191855, 19619570, 21185374, 30165855, 31614463 and 1 more]; 2,3,7,8-tetrachlorodibenzodioxine [PMID 12377990, 19619570]; 3,4-dichloroaniline [PMID 24172598]; 3-methylcholanthrene [PMID 20348232]; 4-(N-nitrosomethylamino)-1-(3-pyridyl)butan-1-one [PMID 21882252]; 5-aza-2'-deoxycytidine [PMID 19194470, 21095227, 25922126]; 5-azacytidine [PMID 19194470]; 5-fluorouracil [PMID 15352031]; ATP [PMID 29733962]; Arsenic [PMID 25922126]; CD437 [PMID 12958071]; Copper [PMID 20971185, 24690739]; N(6)-dimethylallyladenine [PMID 16129123]; N,N,N',N'-tetrakis(2-pyridylmethyl)ethylenediamine [PMID 19013360]; N-methyl-N-nitrosourea [PMID 25922126]; Nonylphenol [PMID 15159206]; Resveratrol [PMID 25888808]; Silver [PMID 28959546]; Thiamethoxam [PMID 32194361]; Tungsten carbide [PMID 18078969]; Zinc deficiency [PMID 16979875]; aflatoxin B1 [PMID 30157460]; all-trans-retinoic acid [PMID 16249480, 33167477].
S100P is affected by arsenite(3-) [PMID 23974009, 32406909]; avobenzone [PMID 31016361]; azaspiracid [PMID 28939011]; azoxystrobin [PMID 32194361]; benzo[a]pyrene [PMID 21632981, 21882252, 26238291, 26314263, 27901495]; bicalutamide [PMID 15638997]; bis(2-chloroethyl) sulfide [PMID 25102026]; bis(2-ethylhexyl) phthalate [PMID 31163220]; bisphenol A [PMID 30903817]; cadmium atom [PMID 22626610, 25922126]; calcitriol [PMID 21592394]; cannabidiol [PMID 33244087]; chlorpyrifos [PMID 32194361]; ciglitazone [PMID 16197558]; cisplatin [PMID 20726978, 27392435, 27594783]; cobalt atom [PMID 18078969]; cobalt dichloride [PMID 19376846]; copper(II) oxide [PMID 22077320]; copper(II) sulfate [PMID 19549813]; cyclophosphamide [PMID 17403535]; cyclosporin A [PMID 20106945, 21632981, 25562108, 27989131]; cyprodinil [PMID 32194361]; cytarabine [PMID 19194470]; difenoconazole [PMID 32194361]; dimethomorph [PMID 32194361].
S100P is affected by dimethylarsinous acid [PMID 23487506]; disulfiram [PMID 24690739]; diuron [PMID 24172598]; enilconazole [PMID 32194361]; entinostat [PMID 27188386]; epoxiconazole [PMID 32194361]; estrone [PMID 15159206]; ethoprophos [PMID 32194361]; fenhexamid [PMID 32194361]; fenpyroximate [PMID 32194361]; fipronil [PMID 32194361]; fludioxonil [PMID 32194361]; flusilazole [PMID 32194361]; fluxapyroxad [PMID 32194361]; gamma-linolenic acid [PMID 20664735]; glycidyl methacrylate [PMID 36641056]; hydrogen peroxide [PMID 12414654, 20044591]; hydroquinone [PMID 31256213]; iprodione [PMID 32194361]; iron molecular entity [PMID 28483490]; leflunomide [PMID 28988120]; maneb [PMID 32194361]; mechlorethamine [PMID 15936073]; medroxyprogesterone acetate [PMID 18497975, 19146866]; menadione [PMID 12414654].
S100P is affected by metalaxyl [PMID 32194361]; methoxyacetic acid [PMID 15103026]; methylarsonous acid [PMID 23487506]; methylmercury chloride [PMID 28001369]; myclobutanil [PMID 32194361]; nickel sulfate [PMID 16314067]; ochratoxin A [PMID 26314263]; oxaliplatin [PMID 17762391]; paclitaxel [PMID 19682730]; paracetamol [PMID 22230336, 26690555]; perfluorooctanoic acid [PMID 26879310]; phenobarbital [PMID 19159669]; phorbol 13-acetate 12-myristate [PMID 16979875]; prochloraz [PMID 32194361]; progesterone [PMID 18497975]; promegestone [PMID 15103026]; propiconazole [PMID 32194361]; prothioconazole [PMID 35048155]; quercetin [PMID 15309432]; silicon dioxide [PMID 25895662]; sulindac sulfide [PMID 16184548]; tebuconazole [PMID 32194361]; tert-butyl hydroperoxide [PMID 12414654]; testosterone [PMID 21592394]; thiram [PMID 32194361].
S100P is affected by tris(2-butoxyethyl) phosphate [PMID 29024780]; valproic acid [PMID 27188386, 29154799]; zebularine [PMID 19194470]; zinc sulfate [PMID 19013360]; zoledronic acid [PMID 28871336].
S100P is in a complex with AHR; G3BP1.